PXDNL (Homo sapiens): relations recorded in HumanCyc
The pairs below are inferred automatically from reactions and complexes. Any citations are for those, not for the pair itself.

PXDNL catalyses a step that follows the step catalysed by ACOX1 [PMID 17458872]; ACOX2 [PMID 8387517]; ACOX3; AOC1 [PMID 8144586]; AOC2 [PMID 19588076]; AOC3 [PMID 8920635, 19588076]; AOX1 [PMID 43154, 11050152, 14709625]; BZW1; CYBB; DAO [PMID 16616139]; DUOX1; DUOX2; ERO1A [PMID 11707280]; ERO1B [PMID 11707280]; GFER; HAO1; HAO2; IL4I1; LOX; LOXL1; LOXL2; LOXL3 [PMID 28065600]; LOXL4; MAOA [PMID 3996536, 4156831, 11134050, 11812236]; MAOB [PMID 3996536, 4156831, 11134050, 16402116].
PXDNL catalyses a step that follows the step catalysed by NOX1; NOX3; NOX4; NOX5; PAOX; PCYOX1; PIPOX [PMID 10642506, 10772957]; PNPO [PMID 12824491]; PPOX [PMID 8771201]; QSOX1; QSOX2; RNLS [PMID 25531177]; SMOX [PMID 12141946, 12727196]; SOD1 [PMID 2853161]; SOD2 [PMID 10334867]; SOD3 [PMID 16087389]; SUOX [PMID 956383]; XDH [PMID 6094556].
PXDNL controls consumption of hydrogen peroxide; phenolic donor.
PXDNL controls production of phenolic radical donor.